Cooperative Ammonia Formation Catalyzed by Molybdenum and Samarium Complexes
Cooperative Ammonia Formation Catalyzed by Molybdenum and Samarium Complexes. Taichi Mitsumoto, et al. Angew Chem Int Ed Engl. 2025 Jun 23;64(32). PMC12322630, S4

Proposed reaction pathway of molybdenum‐catalyzed ammonia formation in the presence of samarium complexes
